HrcA regulon
Lactobacillus plantarum WCFS1, RegPrecise 3

Biological process: Heat shock response
Effector: Heat shock
Regulator family: HrcA
Regulator locus tag: lp_2029
Regulog: HrcA - Lactobacillaceae
Regulator type: Transcription factor
Regulation mode: repressor
Size: 7 genes in 3 operons
Method: comparative genomics reconstruction; positions are relative to the first gene's start codon

Regulated operons:
- hrcA-grpE-dnaK-dnaJ. Sites: TTAGCACTCGTAAGTAAGGAGTGCTAA at -191 (score 7.1); TTAGCACTCCATTAAGTTAAGTGCTAA at -36 (score 6.7). Genes: hrcA (lp_2029): Heat shock response transcriptional regulator HrcA, HrcA family; grpE (lp_2028): Heat shock protein GrpE; dnaK (lp_2027): Chaperone protein DnaK; dnaJ (lp_2026): Chaperone protein DnaJ.
- groS-groL. Site: TTAGCACTTGAGGTTGAGGAGTGCTAA at -51 (score 6.4). Genes: groS (lp_0727): Heat shock protein 60 family co-chaperone GroES; groL (lp_0728): Heat shock protein 60 family chaperone GroEL.
- hsp. Site: TTAGCACTCGAGTTAAACGAGTGCTAA at -149 (score 7.5). Genes: hsp (lp_0129): Small heat shock protein.
